Automatic matches of the figure's words to Homo sapiens gene names (unchecked): CCND1, CCND2, STAT3, TYK2, JAK1

Caption: A simplified model for p80HT targeting the IL-10-Stat3 signaling pathway to promote plasma cell expansion and tumor development.
Paper: NF-κB2 mutation targets survival, proliferation and differentiation pathways in the pathogenesis of plasma cell tumors. Brian A McCarthy, et al. BMC Cancer. 2012;12:203-203. PMC3407530, F5
Pathway figure: A simplified model for p80HT targeting the IL-10-Stat3 signaling pathway to promote plasma cell expansion and tumor development
